Dronedarone
Rattus norvegicus, Comparative Toxicogenomics Database, MeSH D000077764

Dronedarone results in decreased expression of mRNA alternative form:
- Thra, Thrb (PMID 17535870)

Dronedarone results in increased expression of protein:
- Bcl2 (PMID 27197836)

Dronedarone results in decreased expression of mRNA:
- Myh6 (PMID 17535870)

Effects on cell and tissue processes:
- Dronedarone results in decreased arachidonic acid metabolic process, in Myocytes, Cardiac, Cell Line (PMID 29385569)
- Dronedarone results in decreased carnitine O-palmitoyltransferase activity, in Myocytes, Cardiac, Cell Line, Mitochondria (PMID 29385569)
- Dronedarone affects cholesterol metabolic process, in Plasma (PMID 27197836)
- [Dronedarone affects cholesterol metabolic process] which results in increased abundance of Cholesterol, in Plasma (PMID 27197836)
- [Dronedarone co-treated with polyene phosphatidylcholine] affects cholesterol metabolic process, in Plasma (PMID 27197836)
- [[Dronedarone co-treated with polyene phosphatidylcholine] affects cholesterol metabolic process] which results in decreased abundance of Cholesterol, LDL, in Plasma (PMID 27197836)
- [[Dronedarone co-treated with polyene phosphatidylcholine] affects cholesterol metabolic process] which results in increased abundance of Cholesterol, in Plasma (PMID 27197836)
- 11,12-epoxy-5,8,14-eicosatrienoic acid inhibits the reaction [Dronedarone results in increased negative regulation of mitochondrial ATP synthesis coupled electron transport], in Myocytes, Cardiac, Cell Line, Mitochondria (PMID 29385569)
- 14,15-epoxy-5,8,11-eicosatrienoic acid inhibits the reaction [Dronedarone results in increased negative regulation of mitochondrial ATP synthesis coupled electron transport], in Myocytes, Cardiac, Cell Line, Mitochondria (PMID 29385569)
- Dronedarone results in increased negative regulation of mitochondrial ATP synthesis coupled electron transport, in Myocytes, Cardiac, Cell Line, Mitochondria (PMID 29385569)
- 11,12-epoxy-5,8,14-eicosatrienoic acid inhibits the reaction [Dronedarone results in increased negative regulation of mitochondrial membrane potential], in Myocytes, Cardiac, Cell Line, Mitochondria (PMID 29385569)
- 14,15-epoxy-5,8,11-eicosatrienoic acid inhibits the reaction [Dronedarone results in increased negative regulation of mitochondrial membrane potential], in Myocytes, Cardiac, Cell Line, Mitochondria (PMID 29385569)
- 5-hydroxydecanoic acid inhibits the reaction [11,12-epoxy-5,8,14-eicosatrienoic acid inhibits the reaction [Dronedarone results in increased negative regulation of mitochondrial membrane potential]], in Myocytes, Cardiac, Cell Line, Mitochondria (PMID 29385569)
- 5-hydroxydecanoic acid inhibits the reaction [14,15-epoxy-5,8,11-eicosatrienoic acid inhibits the reaction [Dronedarone results in increased negative regulation of mitochondrial membrane potential]], in Myocytes, Cardiac, Cell Line, Mitochondria (PMID 29385569)
- Dronedarone results in increased negative regulation of mitochondrial membrane potential, in Myocytes, Cardiac, Cell Line, Mitochondria (PMID 29385569)
- Dronedarone affects thyroid hormone metabolic process, in Plasma (PMID 27197836)
- [Dronedarone affects thyroid hormone metabolic process] which results in decreased abundance of Thyroxine, in Plasma (PMID 27197836)
- [Dronedarone affects thyroid hormone metabolic process] which results in decreased abundance of Triiodothyronine, in Plasma (PMID 27197836)
- [Dronedarone co-treated with polyene phosphatidylcholine] affects thyroid hormone metabolic process, in Plasma (PMID 27197836)
- [[Dronedarone co-treated with polyene phosphatidylcholine] affects thyroid hormone metabolic process] which results in decreased abundance of Thyroxine, in Plasma (PMID 27197836)
- [[Dronedarone co-treated with polyene phosphatidylcholine] affects thyroid hormone metabolic process] which results in decreased abundance of Triiodothyronine, in Plasma (PMID 27197836)
